ER signaling pathway
Breast cancer development and progression: Risk factors, cancer stem cells, signaling pathways, genomics, and molecular pathogenesis. Yixiao Feng, et al. Genes Dis. 2018 Jun;5(2):77-106. PMC6147049, F3

ER signaling pathway. Breast cancer cells have relatively high ERα expression and low ERβ expression. These two types of nuclear hormone receptors form homo- or heterodimers upon ligand binding and translocate into the cell nucleus for transcriptional regulation, which is the main function of ERs. ER dimers bind to the ERE region of target genes and recruit co-regulators to achieve the regulation of transcriptional activity. Another mechanism by which ERs control the expression of target genes is acting as a co-regulator for other transcription factors.

Possible Homo sapiens genes, matched automatically to the figure's text: CCND1, HIF1A, IL6
